# serine/arginine-rich splicing factor 12
KEGG ortholog K25101
Symbol: SRSF12

Functional classification
KEGG Orthology (KO) > Brite Hierarchies > Protein families: genetic information processing > Spliceosome
Spliceosome > Other splicing related proteins > Spliceosome associated proteins (SAPs) > SR proteins

Genes in model organisms
Homo sapiens (human): SRSF12
Mus musculus (house mouse): Srsf12
Rattus norvegicus (rat): Srsf12

References
Cowper AE et al. Serine-arginine (SR) protein-like factors that antagonize authentic SR proteins and regulate alternative splicing. J Biol Chem 276:48908-14 (2001) PMID:11684676
